Relations of Homo sapiens FDX1 in Comparative Toxicogenomics Database, through Pathway Commons
Pathway Commons computed the links between genes from records about chemicals. Many just mean that two genes share a chemical or a treatment in the cited papers.

FDX1 has its expression controlled by PIK3CA [PMID 20453058].
FDX1 has its state changed by AQP7 [PMID 11972053, 32406909]; AQP9 [PMID 11972053, 19341753, 32406909]; AS3MT [PMID 28537708, 32406909]; CTSL [PMID 23968587, 32406909]; GSTO1 [PMID 16930657, 32406909]; PNP [PMID 12928150, 19248796, 32406909]; SLCO1B1 [PMID 16479312, 32406909].
FDX1 is affected by 8-Br-cAMP [PMID 22079614]; Bisphenol B [PMID 34186270]; CGP 52608 [PMID 28238834]; FR900359 [PMID 37730182]; Lactic Acid [PMID 30851411]; N(alpha)-methyl-L-tryptophan [PMID 31054353]; all-trans-retinoic acid [PMID 33167477]; arsenite(3-) [PMID 32406909]; benzo[a]pyrene [PMID 15034205, 20064835, 27901495]; beta-naphthoflavone [PMID 32858204]; bisphenol A [PMID 29275510, 30816183, 32145629, 33258555, 34186270]; bisphenol F [PMID 34186270]; cisplatin [PMID 27392435, 27594783]; cyclosporin A [PMID 20106945, 23830897]; diethylstilbestrol [PMID 36621641]; diuron [PMID 35967413]; lead(0) [PMID 19921347]; lipopolysaccharide [PMID 31059760]; paracetamol [PMID 31059760, 33387578]; valproic acid [PMID 23179753, 24383497, 25979313].
FDX1 is in a complex with G3BP1; RORA.